Neoabietol (cpd08682) in ModelSEED biochemistry

formula C20H32O, charge 0, mass 288.0; SMILES CC(C)=C1C=C2CC[C@H]3[C@](C)(CO)CCC[C@]3(C)[C@H]2CC1; InChIKey MUBMRBNHMHINMF-LWYYNNOASA-N

Synonyms: Neoabietinol

KEGG C11884

Formed in:
- Neoabietadiene => Neoabietol (rxn04226, EC 1.14.13.-)
Consumed in:
- Neoabietol => 2 H+ + Neoabietal (rxn04229, EC 1.14.13.-)